Pathway: L-valine degradation
Organism: Caenorhabditis elegans

Class: Amino-acid degradation

Member: Probable 3-hydroxyisobutyrate dehydrogenase, mitochondrial, gene B0250.5, UniProt Q9XTI0, EC 1.1.1.31
  3-hydroxy-2-methylpropanoate + NAD(+) = 2-methyl-3-oxopropanoate + NADH + H(+) [RHEA:17681]
  Location: Mitochondrion
